Regulon: Cg0454 regulon
Species: Corynebacterium urealyticum DSM 7109
Database: RegPrecise 3
Biological process: Multidrug resistance
Regulator family: TetR
Regulator locus tag: cur_0611
Regulog: Cg0454 - Corynebacteriaceae
Regulator type: Transcription factor
Regulation mode: repressor
Size: 2 genes in 1 operons
Method: comparative genomics reconstruction; positions are relative to the first gene's start codon

Regulated operons:
- cg0454-cg0455. Sites: TTGCATTGCATGCAA at -42 (score 4.7); GTGCACCGAGTGTAA at -25 (score 5). Genes: cg0454 (cur_0611): Predicted drug resistance transcriptional regulator, TetR family; cg0455 (cur_0610): Predicted multidrug:H+ antiporter.
